Relations of Homo sapiens LGR4 in Comparative Toxicogenomics Database, through Pathway Commons
Pathway Commons computed the links between genes from records about chemicals. Many just mean that two genes share a chemical or a treatment in the cited papers.

LGR4 has its expression controlled by BRCA1 [PMID 25522274]; NOG [PMID 27188386]; TGFB1 [PMID 30165855].
LGR4 is affected by (-)-epigallocatechin 3-gallate [PMID 22079256]; 14-Deoxy-11,12-didehydroandrographolide [PMID 22101062]; 17beta-estradiol [PMID 30165855]; 17beta-hydroxy-5alpha-androstan-3-one [PMID 29581250]; 2,3,7,8-tetrachlorodibenzodioxine [PMID 21215274, 22298810, 23152189, 33387578]; 8-Br-cAMP [PMID 20147733]; Arsenic Trioxide [PMID 27829220]; CGP 52608 [PMID 28238834]; N(alpha)-methyl-L-tryptophan [PMID 31054353]; acrolein [PMID 32699268]; aflatoxin B1 [PMID 27153756]; alpha-pinene [PMID 32699268]; aristolochic acid A [PMID 33212167]; benzo[a]pyrene [PMID 32234424]; benzo[a]pyrene diol epoxide I [PMID 19150397]; bisphenol A [PMID 23146750, 25181051, 30903817, 32145629]; butanal [PMID 26079696]; cadmium atom [PMID 35301059]; calcitriol [PMID 16002434]; cisplatin [PMID 27392435]; copper(II) sulfate [PMID 19549813]; cyclosporin A [PMID 19770486, 20106945, 25562108]; dorsomorphin [PMID 27188386]; doxorubicin [PMID 29803840]; ethyl methanesulfonate [PMID 23649840].
LGR4 is affected by fulvestrant [PMID 31601247]; hydralazine [PMID 17183730]; hydroquinone [PMID 31256213]; lead(0) [PMID 37386098]; leflunomide [PMID 28988120]; methyl methanesulfonate [PMID 23649840, 26011545]; nickel atom [PMID 25583101]; ozone [PMID 32699268]; perfluorononanoic acid [PMID 32588087]; perfluorooctane-1-sulfonic acid [PMID 27153767]; phenylmercury acetate [PMID 26272509, 27188386]; potassium chromate [PMID 22079256]; quercetin [PMID 21632981]; sunitinib [PMID 31533062]; trichostatin A [PMID 24935251, 26272509, 27188386]; valproic acid [PMID 17183730, 20421339, 23179753, 25979313, 28001369, 29154799]; volatile organic compound [PMID 32699268].
LGR4 is in a complex with RORA.